Kinase: PAK5 (p21 (RAC1) activated kinase 5)
Organism: Homo sapiens
Source: PhosphoSitePlus kinase-substrate dataset
Notation: residue and position, then seven residues on each side, with modifiable residues in lower case

Substrates (8):
- AIFM1 (apoptosis inducing factor mitochondria associated 1): T281 GAEVksRtTLFRKIG in Pyr_redox_2 (in vivo)
- DDX5 (DEAD-box helicase 5): T69 HPDLARRtAQEVETY (in vivo and in vitro)
- DNPEP (aspartyl aminopeptidase): S109 VKRRSRRsQVGFQQV in Peptidase_M18 (in vivo and in vitro)
- GATA1 (GATA binding protein 1): S161 SSLPVPNsAYGGPDF (in vivo and in vitro); S187 LNSAAYSsPKLRGTL (in vivo)
- PAK5 (p21 (RAC1) activated kinase 5): S573 HRDIKSDsILLTSDG in Pkinase (in vivo)
- SNPH (syntaphilin): S59 SRRTsAGsRRRtsPP (in vivo); S64 AGsRRRtsPPVSVRD in Syntaphilin (in vivo); S56 LPGSRRTsAGsRRRt (in vivo); T63 sAGsRRRtsPPVSVR in Syntaphilin (in vivo)
- SRSF11 (serine and arginine rich splicing factor 11): S287 KSRSRRRsKsPRRRR (in vivo and in vitro)
- TCF3 (transcription factor 3): S39 NGkGRPAsLAGAQFG (in vivo and in vitro)
